MNXR157047: Modeling: exchange reaction, photon absorption (640nm-660nm)

Reaction: Photon (640nm-660nm) (MNXM1093992) [side 1] = Photon (640nm-660nm) (MNXM1093992) [side 2]
Mass and charge balanced. Transport between compartments.
Compounds:
- Photon (640nm-660nm) (MNXM1093992; biggM:photon650)

The same reaction in each source database:
- BiGG EX_photon650_e (Modeling: exchange reaction, photon absorption (640nm-660nm)): Photon (640nm-660nm) [model boundary] = Photon (640nm-660nm) [extracellular]
